Organism: Maudiozyma exigua (Yeast) (Kazachstania exigua)

Sub-pathway: UMP from orotate
Step 2 of 2: Orotidine 5'-phosphate decarboxylase, gene URA4, UniProt Q9Y726, EC 4.1.1.23
  orotidine 5'-phosphate + H(+) = UMP + CO2 [RHEA:11596]

Pathway: UMP biosynthesis via de novo pathway (pyrimidine metabolism) in Maudiozyma exigua (Yeast) (Kazachstania exigua).
